Type: synthetic organic

Targets:
- casein kinase 1 delta [CSNK1D] (inhibitor, inhibition; pIC50 7.8; human; PMID 17502429)
- casein kinase 1 epsilon [CSNK1E] (inhibitor, inhibition; pIC50 8.1; human; PMID 17502429)
- epidermal growth factor receptor [EGFR] (inhibitor, inhibition; pIC50 6.8; human; PMID 17502429)
- mitogen-activated protein kinase 14 [MAPK14] (inhibitor, inhibition; pIC50 6.7; human; PMID 17502429)

Ligand: PF-670462